Relations of Homo sapiens MAP3K3 in Comparative Toxicogenomics Database, through Pathway Commons
Gene-to-gene relations here were derived automatically, often by joining two papers through a shared chemical. They need not mean that one gene acts on the other.

MAP3K3 has its expression controlled by PPARA [PMID 19710929].
MAP3K3 has its state changed by AQP7 [PMID 11972053, 32406909]; AQP9 [PMID 11972053, 19341753, 32406909]; AS3MT [PMID 28537708, 32406909]; CTSL [PMID 23968587, 32406909]; GSTO1 [PMID 16930657, 32406909]; PNP [PMID 12928150, 19248796, 32406909]; SLCO1B1 [PMID 16479312, 32406909].
MAP3K3 is affected by 17beta-estradiol [PMID 23094148]; 2-palmitoylglycerol [PMID 37199045]; 5-aza-2'-deoxycytidine [PMID 17064661]; Copper [PMID 30911355]; Diallyl sulfide [PMID 21695758]; FR900359 [PMID 37730182]; Glyphosate [PMID 31295307]; Lactic Acid [PMID 30851411]; all-trans-retinoic acid [PMID 33167477]; arsenite(3-) [PMID 32406909]; bufalin [PMID 23949904]; caffeine [PMID 35688186]; cannabidiol [PMID 31801206]; chelator [PMID 30911355]; deguelin [PMID 25322282]; depsipeptide [PMID 17064661]; diallyl disulfide [PMID 21695758]; diallyl trisulfide [PMID 21695758]; mercury dichloride [PMID 27188386]; paracetamol [PMID 22230336]; pirinixic acid [PMID 19710929]; quercetin [PMID 23645742]; rigosertib [PMID 22351695]; thimerosal [PMID 27188386]; urethane [PMID 28818685].
MAP3K3 is affected by vorinostat [PMID 22083351, 27188386].
MAP3K3 is in a complex with G3BP1.